Prostaglandin reductase 1 (gene PTGR1, UniProt Q3SZJ4, BMDBP01027)

Organism: Bos taurus
Type: enzyme
EC: 1.3.1.48, 1.3.1.74
General function: Involved in 15-oxoprostaglandin 13-oxidase activity
Specific function: Functions as 15-oxo-prostaglandin 13-reductase and acts on 15-oxo-PGE1, 15-oxo-PGE2 and 15-oxo-PGE2-alpha. Has no activity towards PGE1, PGE2 and PGE2-alpha. Catalyzes the conversion of leukotriene B4 into its biologically less active metabolite, 12-oxo-leukotriene B4. This is an initial and key step of metabolic inactivation of leukotriene B4 (By similarity).

Associated metabolites:
NADP; NAD; 13,14-Dihydro-15-keto-PGE2; 15-Keto-prostaglandin E2